MNXR122812: RXN-9423.c

Reaction: (3S)-3-isopropenyl-6-oxoheptanoyl-CoA (MNXM13563) + ADP (MNXM40333) + phosphate (MNXM9) = 4 H(+) (MNXM1) + ATP (MNXM3) + (3S)-3-isopropenyl-6-oxoheptanoate (MNXM4178) + CoA (MNXM727276)
Mass and charge balanced.
Compounds:
- (3S)-3-isopropenyl-6-oxoheptanoyl-CoA (MNXM13563; chebi:212), C31H50N7O18P3S, charge 0, SMILES C=C(C)[C@@H](CCC(C)=O)CC(=O)SCCNC(=O)CCNC(=O)[C@H](O)C(C)(C)COP(=O)(O)OP(=O)(O)OC[C@H]1O[C@@H](N2C=NC3=C2N=CN=C3N)[C@H](O)[C@@H]1OP(=O)(O)O
- ADP (MNXM40333; chebi:456216), C10H12N5O10P2, charge -3, SMILES NC1=NC=NC2=C1N=CN2[C@@H]1O[C@H](COP(=O)([O-])OP(=O)([O-])[O-])[C@@H](O)[C@H]1O
- phosphate (MNXM9; chebi:43474), HO4P, charge -2, SMILES [H]OP(=O)([O-])[O-]
- H(+) (MNXM1; mnx:PROTON), H, charge 1, SMILES [H+]
- ATP (MNXM3; chebi:30616), C10H12N5O13P3, charge -4, SMILES NC1=NC=NC2=C1N=CN2[C@@H]1O[C@H](COP(=O)([O-])OP(=O)([O-])OP(=O)([O-])[O-])[C@@H](O)[C@H]1O
- (3S)-3-isopropenyl-6-oxoheptanoate (MNXM4178; chebi:211), C10H15O3, charge -1, SMILES C=C(C)[C@@H](CCC(C)=O)CC(=O)[O-]
- CoA (MNXM727276; chebi:57287), C21H32N7O16P3S, charge -4, SMILES CC(C)(COP(=O)([O-])OP(=O)([O-])OC[C@H]1O[C@@H](N2C=NC3=C2N=CN=C3N)[C@H](O)[C@@H]1OP(=O)([O-])[O-])[C@@H](O)C(=O)NCCC(=O)NCCS
EC numbers: 6.2.1

The same reaction in each source database:
- MetaCyc RXN-9423: (3S)-3-isopropenyl-6-oxoheptanoate + coenzyme A + ATP => (3S)-3-isopropenyl-6-oxoheptanoyl-CoA + ADP + phosphate
- ModelSEED rxn25562 (RXN-9423.c): ATP + CoA + (3S)-3-Isopropenyl-6-oxoheptanoate = ADP + Phosphate + (3S)-3-Isopropenyl-6-oxoheptanoyl-CoA
